MNXR170726: reaction in the MetaNetX namespace

Reaction: N-hexadecanoylethanolamine + H(+) + 1-O-(1Z-octadecenoyl)-2-(9Z-octadecenoyl)-sn-glycero-3-phosphate = 1-O-(1Z-octadecenoyl)-2-(9Z-octadecenoyl)-sn-glycero-3-phospho-N-hexadecanoyl-ethanolamine + H2O
Mass and charge balanced.
Compounds:
- N-hexadecanoylethanolamine (MNXM107548; chebi:71464), C18H37NO2, charge 0, SMILES CCCCCCCCCCCCCCCC(=O)NCCO
- H(+) (MNXM1; mnx:PROTON), H, charge 1, SMILES [H+]
- 1-O-(1Z-octadecenoyl)-2-(9Z-octadecenoyl)-sn-glycero-3-phosphate (MNXM67406; chebi:140452), C39H73O7P, charge -2, SMILES CCCCCCCC/C=C\CCCCCCCC(=O)O[C@H](CO/C=C\CCCCCCCCCCCCCCCC)COP(=O)([O-])[O-]
- 1-O-(1Z-octadecenoyl)-2-(9Z-octadecenoyl)-sn-glycero-3-phospho-N-hexadecanoyl-ethanolamine (MNXM745561; chebi:138663), C57H109NO8P, charge -1, SMILES CCCCCCCC/C=C\CCCCCCCC(=O)O[C@H](CO/C=C\CCCCCCCCCCCCCCCC)COP(=O)([O-])OCCNC(=O)CCCCCCCCCCCCCCC
- H2O (WATER; mnx:WATER), H2O, charge 0, SMILES [H]O[H]

The same reaction in each source database:
- Rhea 56464: 1-O-(1Z-octadecenoyl)-2-(9Z-octadecenoyl)-sn-glycero-3-phospho-N-hexadecanoyl-ethanolamine + H2O = 1-O-(1Z-octadecenoyl)-2-(9Z-octadecenoyl)-sn-glycero-3-phosphate + N-hexadecanoylethanolamine + H(+)
